Organism: Pseudomonas aeruginosa PAO1
Location: Cytoplasmic
General function: polyamine catabolic process, glutamine biosynthetic process, nitrogen compound metabolic process
Specific function: glutamate-ammonia ligase activity, catalytic activity

Gene Ontology:
Function: glutamate-ammonia ligase activity; catalytic activity
Process: polyamine catabolic process; glutamine biosynthetic process; nitrogen compound metabolic process

Protein: Glutamylpolyamine synthetase (pauA4, PA2040)